Reaction catalysed:
- holo-[4-hydroxyphenylalkanoate synthase] + 4-hydroxybenzoate + ATP = 4-hydroxyphenyl-[4-hydroxyphenylalkanoate synthase] + AMP + diphosphate
Rhea reactions: holo-[4-hydroxyphenylalkanoate synthase] + 4-hydroxybenzoate + ATP = 4-hydroxyphenyl-[4-hydroxyphenylalkanoate synthase] + AMP + diphosphate (RHEA:54696)
Pathways recorded on its proteins:
- Lipid metabolism; fatty acid biosynthesis (4)

Swiss-Prot proteins (4 in 4 organisms):
- Mycobacterium bovis (strain ATCC BAA-935 / AF2122/97): fadD22 (Q7TXK7)
- Mycobacterium marinum (strain ATCC BAA-535 / M): fadD22 (B2HIL6)
- Mycobacterium tuberculosis (strain ATCC 25618 / H37Rv): fadD22 (P9WQ61)
- Mycobacterium tuberculosis (strain CDC 1551 / Oshkosh): fadD22 (P9WQ60)

This is EC 6.2.1.50, 4-hydroxybenzoate adenylyltransferase FadD22.
Other names: 4-hydroxybenzoate adenylase
Class: Ligases (EC 6.-.-.-) > Forming carbon-sulfur bonds (EC 6.2.-.-) > Acid--thiol ligases (EC 6.2.1.-)
Comments:
- This mycobacterial enzyme participates in the biosynthesis of phenolphthiocerols.
- Following the substrate's activation by adenylation, it is transferred to an acyl-carrier protein domain within the enzyme, from which it is transferred to EC 2.3.1.261.
- Formerly EC 2.7.7.98.
